MNXR197038: reaction in the MetaNetX namespace

Reaction: D-glucose (MNXM1364061) + (E,3S)-2-(3-hydroxybutenyl)-thiohydroximate-O-sulfate (MNXM1368613) + 2 H(+) (MNXM1) = (2R)-2-Hydroxybut-3-enylglucosinolate (MNXM737617) + H2O (WATER)
Mass and charge balanced.
Compounds:
- D-glucose (MNXM1364061; chebi:4167), C6H12O6, charge 0, SMILES OC[C@H]1OC(O)[C@H](O)[C@@H](O)[C@@H]1O
- (E,3S)-2-(3-hydroxybutenyl)-thiohydroximate-O-sulfate (MNXM1368613; seedM:cpd32327), C5H7NO5S2, charge -2, SMILES C=C[C@@H](O)CC(=S)[N-]OS(=O)(=O)[O-]
- H(+) (MNXM1; mnx:PROTON), H, charge 1, SMILES [H+]
- (2R)-2-Hydroxybut-3-enylglucosinolate (MNXM737617; chebi:190717), C11H19NO10S2, charge 0, SMILES C=C[C@@H](O)C/C(=N/OS(=O)(=O)O)S[C@@H]1O[C@H](CO)[C@@H](O)[C@H](O)[C@H]1O
- H2O (WATER; mnx:WATER), H2O, charge 0, SMILES [H]O[H]

The same reaction in each source database:
- ModelSEED rxn46497: H2O + (S)-2-hydroxy-but-3-enyl-glucosinolate = D-Glucose + H+ + (E,3S)-2-(3-hydroxybutenyl)-thiohydroximate-O-sulfate
